SSTR3: pathway-derived functional interactions
Reactome functional interaction network. Organism: Homo sapiens.

- SSTR3 is acted on by [catalysis] GRK1, GRK2, GRK3, GRK4, GRK5, GRK6, GRK7.
- SSTR3 is functionally linked, without direction, to [same complex, shared input] ARL6, ARRB1, ARRB2, CORT, GNAI1, GNAI2, GNAI3, GNAO1, GNAT3, GNB1, GNG10, GNG12, GNG13, GNG2, GNG3, GNG4, GNG5, GNG7, GNG8, GNGT1, GNGT2, SST.
- SSTR3 is inhibited by (-) [inhibition, same complex, shared input] BBIP1, BBS1, BBS2, BBS4, BBS5, BBS7, BBS9, TTC8.
- SSTR3 is inhibited by (-) [inhibition] GPSM1, GPSM3, LZTFL1.